# Pam (peptidylglycine alpha-amidating monooxygenase)

Organism: Rattus norvegicus
Source: PhosphoSitePlus regulatory sites

Modified sites with a known effect (3):
- S937 phosphorylation: FASRKGYsRKGFDRV | function: protein stabilization; intracellular localization | note: Phosphorylation of PAM-1 at S937 directs newly synthesized and internalized protein away from lysosomes | PMID 10409666
- T946 phosphorylation: KGFDRVStEGSDQEK | function: intracellular localization; enzymatic activity, induced | PMID 11524414; 20374556
- S949 phosphorylation: DRVSTEGsDQEKDED | function: intracellular localization; enzymatic activity, induced | PMID 11524414; 20374556

Protein type: EC 1.14.17.3; EC 4.3.2.5; Lyase; Membrane protein, integral; Oxidoreductase; Vesicle
UniProt: P14925
